MNXR116071: acyl-Kdo2-lipid IVA acyltransferase

Reaction: O-(S-tetradecanoylpantetheine-4'-phosphoryl)-L-serine residue (MNXM728549) + alpha-Kdo-(2->4)-alpha-Kdo-(2->6)-(dodecanoyl)-lipid IVA (E. coli) (MNXM731017) = alpha-Kdo-(2->4)-alpha-Kdo-(2->6)-lipid A (E. coli) (MNXM730505) + a soluble [acyl-carrier protein] (MNXM740695)
Mass and charge balanced.
EC numbers: 2.3.1.243 (acyl-Kdo2-lipid IVA acyltransferase)

The same reaction in each source database:
- MetaCyc MYRISTOYLACYLTRAN-RXN: a myristoyl-[acp] + alpha-Kdo-(2->4)-alpha-Kdo-(2->6)-(lauroyl)-lipid IVA (E. coli) => alpha-D-Kdo-(2->4)-alpha-D-Kdo-(2->6)-lipid A (E. coli) + a soluble [acyl-carrier protein]
